Protoporphyrin-IX biosynthesis in Desulfitobacterium hafniense (strain DSM 10664 / DCB-2)

Class: Porphyrin-containing compound metabolism

Sub-pathway: 5-aminolevulinate from L-glutamyl-tRNA(Glu)
Step 1 of 2: Glutamyl-tRNA reductase, gene hemA (Dhaf_3355), UniProt B8G2M3, EC 1.2.1.70
  (S)-4-amino-5-oxopentanoate + tRNA(Glu) + NADP(+) = L-glutamyl-tRNA(Glu) + NADPH + H(+) [RHEA:12344]
  Evidence for the pathway: by sequence model
Step 2 of 2: Glutamate-1-semialdehyde 2,1-aminomutase, gene hemL (Dhaf_3348), UniProt B8G2L6, EC 5.4.3.8
  (S)-4-amino-5-oxopentanoate = 5-aminolevulinate [RHEA:14265]
  Cofactors: pyridoxal 5'-phosphate
  Location: Cytoplasm
  Evidence for the pathway: by sequence model

Sub-pathway: coproporphyrinogen-III from 5-aminolevulinate
Step 2 of 4: Porphobilinogen deaminase, gene hemC (Dhaf_3354), UniProt B8G2M2, EC 2.5.1.61
  4 porphobilinogen + H2O = hydroxymethylbilane + 4 NH4(+) [RHEA:13185]
  Cofactors: dipyrromethane
  Evidence for the pathway: by sequence model
